# capsule polysaccharide degradation degradation locus of Vibrio vulnificus (PUL0248)

Experimentally studied polysaccharide utilization locus (dbCAN-PUL).
Substrate: capsule polysaccharide degradation
Direction: degradation
Organism: Vibrio vulnificus
Genome: AE016795.3, 775591-796807
Loci: VV1_0774-VV1_0786
Evidence: sequence homology analysis
PMID: 24102883
CAZyme families: GT4,PL12_3
Paper: Role of capsular polysaccharide (CPS) in biofilm formation and regulation of CPS production by quorum-sensing in Vibrio vulnificus. 24102883, Mol Microbiol. 2013 Nov;90(4):841-57. doi: 10.1111/mmi.12401. Epub 2013 Oct 10.

Extracellular polysaccharides, such as lipopolysaccharide and loosely associated exopolysaccharides, are essential for Vibrio vulnificus to form biofilms. The role of another major component of the V. vulnificus extracellular matrix, capsular polysaccharide (CPS), which contributes to colony opacity, has been characterized in biofilm formation. A CPS-deficient mutant, whose wbpP gene encoding UDP-GlcNAc C4-epimerase was knocked out, formed significantly more biofilm than wild type, due to increased hydrophobicity of the cell surface, adherence to abiotic surfaces and cell aggregation. To elucidate the direct effect of CPS on biofilm structure, extracted CPS and a CPS-degrading enzyme, alpha-N-acetylgalactosaminidase, were added in biofilm assays, resulting in reduction and increment of biofilm sizes respectively. Therefore, it is suggested that CPS play a critical role in determining biofilm size by restricting continual growth of mature biofilms. Since CPS is required after maturation, CPS biosynthesis should be controlled in a cell density-dependent manner, e.g. by quorum-sensing (QS) regulation. Analysing transcription of the CPS gene cluster revealed that it was activated by SmcR, a QS master regulator, via binding to the upstream region of the cluster. Therefore, CPS was produced when biofilm cell density reached high enough to turn on QS regulation and limited biofilms to appropriate sizes.

Genes in order:

VV1_0774, 1-1167 (-): UDP-glucose dehydrogenase
VV1_0775, 1343-3295 (-): transporter, TC 9.B.18.2.1
VV1_0776, 3320-3874 (-): transporter, TC 9.B.18.1.3
VV1_0777, 3878-4789 (-): UDP-glucose 4-epimerase
VV1_0778, 4786-5916 (-): CAZyme, GT4
VV1_3212, 5903-7558 (-): CAZyme, PL12_3
VV1_3213, 7521-8642 (-): CAZyme, GT4
VV1_3214, 8639-10360 (-): hypothetical protein
VV1_3215, 10329-11453 (-): possible glycosyltransferase
VV1_3216, 11407-12672 (-): hypothetical protein
VV1_3217, 12672-13820 (-): hypothetical protein
VV1_0779, 13860-15131 (-): UDP-N-acetyl-D-mannosaminuronate dehydrogenase
VV1_0780, 15320-16459 (-): UDP-N-acetylglucosamine 2-epimerase
VV1_0781, 16528-18711 (-): transporter, TC 8.A.3.3.2
VV1_0782, 18708-18881 (-): Hypothetical protein
VV1_0783, 18922-19362 (-): Low molecular weight protein-tyrosine-phosphatase wzb
VV1_0784, 19380-19622 (-): Hypothetical protein
VV1_0785, 19640-19777 (-): hypothetical protein
VV1_0786, 20081-21217 (-): transporter, TC 1.B.18.3.8